Source: MetaCyc pathway diagram

Processes:
1. 2-oxoglutarate + tyr <=> 4-hydroxyphenylpyruvate + glu
   catalysed by: AspC; tryptophan aminotransferase [cytoplasm]; aromatic amino acid aminotransferase I; TyrB (needs or is activated by PLP) (inhibited by 3-methyl-2-oxobutanoate, leu, tyr); AtrD; tyrosine aminotransferase; TAT; tyrosine aminotransferase (inhibited by (R)-3- (3,4-dihydroxyphenyl)lactate, α-aminooxy-β-phenylpropanoate, carboxymethoxylamine); AroJ (inhibited by glu); tyrosine aminotransferase (inhibited by carboxymethoxylamine, α-aminooxy-β-phenylpropanoate, (R)-3- (3,4-dihydroxyphenyl)lactate); PhhC
2. O2 + 4-hydroxyphenylpyruvate => homogentisate + CO2
   catalysed by: 4-hydroxyphenylpyruvate dioxygenase (needs or is activated by Fe2+ [cytoplasm], L-ascorbate [cytoplasm]) (inhibited by sulcotrione [cytoplasm]); 4-hydroxyphenylpyruvate dioxygenase (needs or is activated by Fe2+) (inhibited by (2,6-difluoro-4-hydroxyphenyl)pyruvate); 4-hydroxyphenylpyruvate dioxygenase
3. O2 + homogentisate => H+ + 4-maleyl-acetoacetate
   catalysed by: HmgA (needs or is activated by Fe2+) (inhibited by p-chloromercuribenzoate); homogentisate 1,2-dioxygenase; HmgA
4. 4-maleyl-acetoacetate => 4-fumaryl-acetoacetate
   catalysed by: MAAI; MaiA; maleylacetoacetate isomerase (needs or is activated by glutathione) (inhibited by S-methylglutathione, iodoacetate, GSSG, N-ethylmaleimide)
5. 4-fumaryl-acetoacetate + H2O => fumarate + H+ + acetoacetate
   catalysed by: FAA; FahA

Pathway name: L-tyrosine degradation I

Identifier: TYRFUMCAT-PWY
